Organism: Mannheimia succiniciproducens (strain KCTC 0769BP / MBEL55E)

Sub-pathway: UDP from UMP (UMPK route)
Step 1 of 1: Uridylate kinase, gene pyrH (MS1930), UniProt Q65R73, EC 2.7.4.22
  UMP + ATP = UDP + ADP [RHEA:24400]
  Regulation: Allosterically activated by GTP. Inhibited by UTP.
  Location: Cytoplasm
  Function: Catalyzes the reversible phosphorylation of UMP to UDP.
  Evidence for the pathway: by sequence model

Sub-pathway: CTP from UDP
Step 2 of 2: CTP synthase, gene pyrG (MS0255), UniProt Q65VZ8, EC 6.3.4.2
  UTP + L-glutamine + ATP + H2O = CTP + L-glutamate + ADP + phosphate + 2 H(+) [RHEA:26426]
  L-glutamine + H2O = L-glutamate + NH4(+) [RHEA:15889]
  UTP + NH4(+) + ATP = CTP + ADP + phosphate + 2 H(+) [RHEA:16597]
  Regulation: Allosterically activated by GTP, when glutamine is the substrate; GTP has no effect on the reaction when ammonia is the substrate. The allosteric effector GTP functions by stabilizing the protein conformation that binds the tetrahedral intermediate(s) formed during glutamine hydrolysis. Inhibited by the product CTP, via allosteric rather than competitive inhibition.
  Evidence for the pathway: by sequence model

Pathway: CTP biosynthesis via de novo pathway (pyrimidine metabolism) in Mannheimia succiniciproducens (strain KCTC 0769BP / MBEL55E).
